MNXR153452: Enterochelin synthase

Reaction: 3 2,3-dihydroxybenzoyl-5'-AMP (MNXM1978) + 3 L-seryl-5'-AMP (MNXM726941) = 7 H(+) (MNXM1) + 6 AMP (MNXM728294) + enterobactin (MNXM883)
Mass and charge balanced.

The same reaction in each source database:
- BiGG ENTCS (Enterochelin synthase): 6 AMP C10H12N5O7P + Enterochelin + 9 H+ = 3 (2,3-Dihydroxybenzoyl)adenylate + 3 L-seryl-AMP
- BiGG ENTCS_1 (Enterochelin synthase): 6 AMP C10H12N5O7P + Enterochelin + 6 H+ = 3 (2,3-Dihydroxybenzoyl)adenylate + 3 L-seryl-AMP
- Rhea 28566: 3 2,3-dihydroxybenzoyl-5'-AMP + 3 L-seryl-5'-AMP = enterobactin + 6 AMP + 7 H(+)
- ModelSEED rxn13827 (enterochelin synthase; ENTCS): 3 (2,3-Dihydroxybenzoyl)adenylate + 3 (L-Seryl)adenylate = 6 AMP + 9 H+ + Enterobactin
